Pathway: glycine biosynthesis
Organism: Saccharolobus islandicus (strain M.16.27) (Sulfolobus islandicus)

Class: Amino-acid biosynthesis

Sub-pathway: glycine from L-serine
Step 1 of 1: Serine hydroxymethyltransferase, gene glyA (M1627_1699), UniProt C3N6F2, EC 2.1.2.-
  Cofactors: pyridoxal 5'-phosphate
  Location: Cytoplasm
  Function: Catalyzes the reversible interconversion of serine and glycine with a modified folate serving as the one-carbon carrier. Also exhibits a pteridine-independent aldolase activity toward beta-hydroxyamino acids, producing glycine and aldehydes, via a retro-aldol mechanism.
  Evidence for the pathway: by sequence model
